The Extended-Synaptotagmin (E-Syt) Family (TC 9.A.57)

Transporter Classification Database family. Class 9: Incompletely Characterized Transport Systems; subclass 9.A: Recognized transporters of unknown biochemical mechanism. Superfamily: Synaptotagmin Domain-containing (SynapD) Superfamily.

Extended-Synaptotagmin (E-Syt) membrane proteins have been implicated in a range of interrelated cellular functions including calcium and receptor signaling and membrane lipid transport. Their evolutionary conservation and molecular actions have been studied. Herdman and Moss 2016 reviewed E-Syts and discussed their molecular functions and the in vivo requirements for these proteins. Proteins in this family are homologous to synaptotagmins in TC families 1.F.1 and 9.A.48. Synaptotagmin-1 promotes both hemifusion more rapidly than full fusion in a Ca2+-dependent manner (Lu et al. 2006). Synaptotagmin is a calcium sensor that can trigger exocytosis (Kiessling et al. 2018). Thirty 0ne Multiple C2 domains and transmembrane region proteins (MCTPs), which may act as transport mediators of other regulators have been described for Gossypium hirsutum (cotton) (Hao et al. 2020). In humans and other mammals, roles of synaptotagmin family members in cancer have been discussed (Suo et al. 2022).

Endoplasmic reticulum-plasma membrane (ER-PM) contact sites play a role in cellular processes such as ER-PM assembly which is tethered by the extended synaptotagmins (E-Syt). At steady state, E-Syt2 positions the ER and Sac1, an integral ER membrane lipid phosphatase, in discrete ER-PM junctions (Dickson et al. 2016). Sac1 participates in phosphoinositide homeostasis by limiting PM phosphatidylinositol 4-phosphate (PI(4)P), the precursor of PI(4,5)P2. Activation of G protein-coupled receptors that deplete PM PI(4,5)P2 disrupts E-Syt2-mediated ER-PM junctions, reducing Sac1's access to the PM and permitting PM PI(4)P and PI(4,5)P2 to recover. Conversely, depletion of ER luminal calcium increases the amount of Sac1 in contact with the PM, depleting PM PI(4)P. Thus, the dynamic presence of Sac1 at ER-PM contact sites allows it to act as a cellular sensor and controller of PM phosphoinositides, thereby influencing many PM processes. Ca2+ plays a critical role in triggering all three primary modes of neurotransmitter release (synchronous, asynchronous, and spontaneous) (Zhou 2023). Synaptotagmin1, a protein with two C2 domains, is the first isoform of the synaptotagmin family that was identified and shown to be the primary Ca2+ sensor for synchronous neurotransmitter release. Other isoforms of the synaptotagmin family as well as other C2 proteins such as the double C2 domain protein family were found to act as Ca2+ sensors for different modes of neurotransmitter release (Zhou 2023).

Organelles are in constant communication with each other through exchange of proteins (mediated by trafficking vesicles) and lipids [mediated by both trafficking vesicles and lipid transfer proteins (LTPs)]. Vesicle trafficking can be regulated by the second messenger Ca2+, allowing membrane protein transport to be adjusted according to physiological demands. Yu et al. 2016 showed that E-Syts are Ca2+-dependent LTPs. E-Syts transfer glycerophospholipids between membrane bilayers in the presence of Ca2+. They use their lipid-accommodating synaptotagmin-like mitochondrial lipid binding protein (SMP) domains to transfer lipids. However, the SMP domains themselves cannot transport lipids unless the two membranes are tightly tethered by Ca2+-bound C2 domains. The Ca2+-regulated lipid transfer activity of E-Syts is restored when the SMP domain is fused to the cytosolic domain of synaptotagmin-1, the Ca2+sensor in synaptic vesicle fusion, indicating that a common mechanism of membrane tethering governs the Ca2+regulation of lipid transfer and vesicle fusion (see TC family 1.F.1). Microsomal vesicles isolated from mammalian cells contain robust Ca2+-dependent lipid transfer activities, mediated by E-Syts. Thus, E-Syts are a novel class of LTPs (Yu et al. 2016).

The tubular lipid-binding (TULIP) superfamily is a major mediator of lipid sensing and transport in eukaryotes. It encompasses three protein families, SMP-like, BPI-like, and Takeout-like, which share a common fold (Alva and Lupas 2016). This fold consists of a long helix wrapped in a highly curved anti-parallel β-sheet, enclosing a central, lipophilic cavity. The SMP-like proteins, which include subunits of the ERMES complex and the extended synaptotagmins (E-Syts), appear to be mainly located at membrane contacts sites (MCSs) between organelles, mediating inter-organelle lipid exchange. The BPI-like proteins, which include the bactericidal/permeability-increasing protein (BPI), the LPS (lipopolysaccharide)-binding protein (LBP), the cholesteryl ester transfer protein (CETP), and the phospholipid transfer protein (PLTP), are either involved in innate immunity against bacteria through their ability to sense lipopolysaccharides, as is the case for BPI and LBP, or in lipid exchange between lipoprotein particles, as is the case for CETP and PLTP. The Takeout-like proteins, which are comprised of insect juvenile hormone-binding proteins and arthropod allergens, transport lipid hormones to target tissues during insect development. In all cases, the activity of these proteins is underpinned by their ability to bind large, hydrophobic ligands in their central cavity and segregate them away from the aqueous environment. Furthermore, where they are involved in lipid exchange, recent structural studies have highlighted their ability to establish lipophilic, tubular channels, either between organelles in the case of SMP domains or between lipoprotein particles in the case of CETP. Alva and Lupas 2016 reviewed the structures, versatile functions, and evolution of proteins of the TULIP superfamily. They proposed a deep evolutionary split in this superfamily, predating the Last Eukaryotic Common Ancestor, between the SMP-like proteins, which act on lipids endogenous to the cell, and the BPI-like proteins (including the Takeout-like proteins of arthropods), which act on exogenous lipids.